Organism: Homo sapiens

Regulation collected from pathway and interaction resources:
UBE3A (Ubiquitin-protein ligase E3A) inhibits [this gene product] [BioGRID, HINT, SIGNOR, Wang; PMID 23671107, 10373495, 15263005, 17426036, 26216987, 29263404, 29426014, 32545848, 35045253, 9153201]
ATM (Serine-protein kinase ATM) acts on [this gene product] [SPIKE; PMID 17525332]
MYC (Myc proto-oncogene protein) activates [this gene product] [SPIKE; PMID 17093053]
AR (Androgen receptor) regulates transcription of [this gene product] [HTRIdb; PMID 20610535]
Binding partners, no direction known: ADRM1 [DIP, HPRD; PMID 18497817]; ATXN3 [HINT, HPRD, HuRI, IntAct, Lit-BM-17, SPIKE; PMID 10915768, 17935801, 16713569, 32814053, 16712842, 19013454, 22970133]; ATXN7 [HPRD, SPIKE; PMID 16713569]; BRCA2 [DOMINO, SPIKE; PMID 16712842]; EEF1A1 [DOMINO, SPIKE; PMID 16712842]; EEF2 [DOMINO, SPIKE; PMID 16712842]; EP300 [HPRD, SPIKE; PMID 11196199, 16713569]; EWSR1 [HPRD, SPIKE; PMID 16189514, 16713569]; HSPA1B [DOMINO, SPIKE; PMID 16712842]; MINDY3 [HuRI, IntAct; PMID 25416956, 31515488, 32296183]; MPG [HPRD, Lit-BM-17, SPIKE; PMID 10854423, 16713569]; NGLY1 [HINT, HuRI, IntAct; PMID 22575648, 25416956, 31515488, 32296183]; PDE6D [HPRD, SPIKE; PMID 16189514, 16713569]; PSMC2 [DOMINO, SPIKE; PMID 16712842]; PSMD1 [DOMINO, SPIKE; PMID 16712842]; PSMD4 [BioGRID, DOMINO, HINT, HPRD, HuRI, IntAct, Lit-BM-17, SPIKE; PMID 12970176, 14557549, 10488153, 11827521, 14621999, 16990800, 17408689, 20059542, 29997244, 31467278, 37398436, 32296183, 16105547, 19013454, 16713569]; [this gene product] [BioGRID, HINT, Lit-BM-17; PMID 21047872, 37815921, 16105547]; RPN1 [HPRD, SPIKE; PMID 12200120, 16713569]; RPS27A [DIP, HuRI; PMID 16007098, 23562397, 23823328]; SQSTM1 [HPRD, InnateDB, IntAct, SPIKE; PMID 16189514, 31515488, 16713569]; TRAF2 [HPRD, HuRI, IntAct, SPIKE; PMID 16189514, 25416956, 31515488, 32296183, 16713569]; UBA3 [DOMINO, SPIKE; PMID 16712842]; UBA52 [DIP, HINT, HuRI; PMID 16007098, 23562397, 23823328]; UBB [DIP, HINT, HPRD; PMID 16007098, 23562397, 23823328, 28365903, 16712842]; UBC [BioGRID, DIP, HINT, InnateDB, Lit-BM-17; PMID 12643283, 15949443, 16405905, 18234089, 19620964, 22542781, 24318982, 16007098, 23562397, 23823328, 12938929, 14621999, 15004330, 16799550, 17408689, 19285159, 19850743, 22428841, 23314748, 24361330, 25752573, 28190767, 30659753, 30668904, 31699778, 34329467, 34356632, 36114200, 16712842, 19013454]; UBL7 [HPRD, SPIKE; PMID 16189514, 16713569]; UBQLN2 [HINT, HuRI, IntAct; PMID 17098253, 32296183]; UBQLN4 [HPRD, SPIKE; PMID 16713569]; USP25 [HuRI, IntAct; PMID 25416956, 31515488, 32296183, 32814053]; VIM [DOMINO, SPIKE; PMID 16712842]
Binding partners, no direction known: XPC [HINT, HPRD, Lit-BM-17, SPIKE; PMID 24258024, 33961781, 34591612, 34591642, 9164480, 9372924, 16713569]; ZBTB8A [HuRI, IntAct; PMID 25416956, 32296183]

Intercellular roles and location: intracellular

Target: RAD23A
Identifier: P54725
Protein name: Lysine-specific demethylase RAD23A